An enzyme

Reaction
  N-acylphosphatidylethanolamine + H2O = N-acylethanolamine + a 1,2-diacylglycerol 3-phosphate

Substrates
  N-acylphosphatidylethanolamine; H2O

Products
  N-acylethanolamine; 1,2-diacylglycerol 3-phosphate

This enzyme is N-acetylphosphatidylethanolamine-hydrolysing phospholipase D.
EC 3.1.4.54
Class: Hydrolases > Acting on ester bonds > Phosphoric-diester hydrolases
Systematic name: N-acetylphosphatidylethanolamine phosphatidohydrolase
Also called: NAPE-PLD; anandamide-generating phospholipase D; N-acyl phosphatidylethanolamine phospholipase D; NAPE-hydrolyzing phospholipase D

Comment
  This enzyme is involved in the biosynthesis of anandamide. It does not hydrolyse phosphatidylcholine and phosphatidylethanolamine [1]. No transphosphatidation [1]. The enzyme contains Zn2+ and is activated by Mg2+ or Ca2+ [2].

Orthologs
  N-acyl-phosphatidylethanolamine-hydrolysing phospholipase D (NAPEPLD, K13985): human NAPEPLD; budding yeast FMP30

History
  EC 3.1.4.54 created 2011

References
  Okamoto Y et al. Molecular characterization of a phospholipase D generating anandamide and its congeners. J Biol Chem 279:5298-305 (2004) PMID:14634025
  Wang J et al. Functional analysis of the purified anandamide-generating phospholipase D as a member of the metallo-beta-lactamase family. J Biol Chem 281:12325-35 (2006) PMID:16527816
